Binding of the TNFA ligand to its receptor, TNFR1, leads to recruitment of TNF receptor-associated death domain (TRADD)
A Possible Mechanism of Renal Cell Death after Ischemia/reperfusion. Peter M. Price, et al. Kidney Int. 2012 Apr;81(8):720-721. PMC3324283, F1

Binding of the TNFα ligand to its receptor, TNFR1, leads to recruitment of TNF receptor-associated death domain (TRADD). These proteins associate with other cytoplasmic proteins, including RIP1, TNF receptor-associated factors (TRAFs), and cellular inhibitor of apoptosis proteins (cIAPs) to form Complex 1. Complex 1 can also activate NF-κB and thereby transcription of FLICE-like inhibitory protein long (FLIP). Several steps later, the RIP1-associated complex can functionally interact with RIP3 and caspase-8, forming Complex 2. With high levels of FLIP, the complex does not result in RIP3 signaling and cell death is averted. Without FLIP, as with cycloheximide (CHX) addition, caspase-8 activation predominates and apoptosis results. When caspase-8 is inhibited, as with zVAD addition, RIP3 kinase is activated, resulting in programmed necrosis, or necroptosis. Necrostatin-1 blocks the kinase activity of RIP1, which is necessary for both apoptotic and necrotic pathways directed by Complex 2. Not shown here, in a similar death receptor mediated pathway, ligand binding to CD95/Fas induces a conformational change in the receptor, which promotes the assembly of a complex with Fas-associated death domain (FADD) and caspase-8. Similarly to the TNF pathway, FLIP can prevent caspase-8 apoptosis and cycloheximide addition can promote cell death.

Automatic matches of the figure's words to Homo sapiens gene names (unchecked): TRAF4, NFKB1, TNF, TRAF6, RIPK3, KRR1, CFLAR, TRAF2, TRAF7, TRAF3, TRAF5, TRAF1, TRADD, TNFRSF1A
